MNXR170198: (2E,6E)-farnesyl-diphosphate diphosphate-lyase (cyclizing, 4-epi-cubebol-forming)

Reaction: diphosphate + 4-epi-cubebol = (2E,6E)-farnesyl diphosphate + H2O
Mass and charge balanced.
EC numbers: 4.2.3.170 (4-epi-cubebol synthase)

The same reaction in each source database:
- KEGG R11835 ((2E,6E)-farnesyl-diphosphate diphosphate-lyase (cyclizing, 4-epi-cubebol-forming)): trans,trans-Farnesyl diphosphate + H2O <=> 4-epi-Cubebol + Diphosphate
- MetaCyc RXN-18824: (2E,6E)-farnesyl diphosphate + H2O => 4-epi-cubebol + diphosphate
- Rhea 54048: (2E,6E)-farnesyl diphosphate + H2O = 4-epi-cubebol + diphosphate
- ModelSEED rxn42812: H2O + Farnesyldiphosphate = PPi + H+ + 4-epi-cubebol
